Norleucine
Gallus gallus, Comparative Toxicogenomics Database, MeSH D009646

Effects on cell and tissue processes:
- [Thiram affects amino acid metabolic process] which results in decreased abundance of Norleucine, in Heart (PMID 36288636)
